Pathway: polypeptide chain elongation
Organism: Deinococcus geothermalis (strain DSM 11300 / CIP 105573 / AG-3a)

Class: Protein biosynthesis

Member: Elongation factor P, gene efp (Dgeo_0468), UniProt Q1J163
  Location: Cytoplasm
  Function: Involved in peptide bond synthesis. Stimulates efficient translation and peptide-bond synthesis on native or reconstituted 70S ribosomes in vitro. Probably functions indirectly by altering the affinity of the ribosome for aminoacyl-tRNA, thus increasing their reactivity as acceptors for peptidyl transferase.
  Evidence for the pathway: by sequence model
